EC 3.4.24.30: coccolysin

Reaction catalysed:
- Preferential cleavage: Xaa-|-Leu, Xaa-|-Phe, Xaa-|-Tyr, Xaa-|-Ala
Other names: Streptococcus thermophilus intracellular proteinase
Comments:
- A 30 kDa endopeptidase found intracellularly in Streptococcus thermophilus and S.diacetilactis and in the medium of Enterococcus faecalis.
- Belongs to peptidase family M4.
- Formerly EC 3.4.24.4.
Class: Hydrolases (EC 3.-.-.-) > Acting on peptide bonds (peptidases) (EC 3.4.-.-) > Metalloendopeptidases (EC 3.4.24.-)

Swiss-Prot proteins (1 in 1 organisms):
- Enterococcus faecalis (strain ATCC 700802 / V583): gelE (Q833V7)
